A compound

Properties
Formula: C6H14NO8P
Exact mass: 259.0457
Mol weight: 259.15

Reactions
Kanosamine 6-phosphate <=> this compound (R06589, EC 5.3.1.-)
this compound + D-Ribose 5-phosphate <=> Iminoerythrose 4-phosphate + Sedoheptulose 7-phosphate (R06590, EC 2.2.1.1)

Pathways
Biosynthesis of ansamycins (map01051)
Biosynthesis of secondary metabolites (map01110)

The compound described above: Aminofructose 6-phosphate
KEGG compound C12214
Also called: Amino-D-fructose 6-phosphate

Cross-references
PubChem: 14359
ChEBI: 31203
J-GLOBAL: J2.781.581B
